Regulated operon: yvgRQ
Species: Bacillus subtilis 168
Database: DBTBS 4.1

Genes
Genes Synonyms Direction Genome position Function COG ID
yvgR cysJ - 3431369..3433186

 
yvgQ cysI - 3430598..3432313 COG0155P

Operon evidence: reverse transcription PCR
Reference: Guillouard I, et al. (2002)

Promoters

Binding factor Regulation Location Absolute position Binding seq.(cis-element) Experimental evidence
YwfK Positive -75:-50 3434250..3434275 ATCATTAGGATTCTTAATAGTTATCA Guillouard I, et al. (2002): PE FT
SigA Promoter -40:+5 3434196..3434240 TATATTTTACTTAAGCCTAGTATTCCGGTAAAGTTCAATTAGATG Guillouard I, et al. (2002): PE

Terminator

Terminator sequence Absolute position Position from stop codon Free energy [kcal/mol] Downstream of
GACGAGAGACAGGGAGTAGCTTCCTGTCTCTTTTTTCTATAATTT
     >>>>>>>>>>>   <<<<<<<<<<<
3430560..3430584
14..38
-18.1
yvgQ
